Organism: Aspergillus flavus

Member: Cytochrome P450 monooxygenase AtmP, UniProt A9JPE0, EC 1.-.-.-
  Cofactors: heme
  Location: Membrane; Single-pass membrane protein
  Function: Cytochrome P450 monooxygenase; part of the ATM2 gene cluster that mediates the biosynthesis of aflatrem, a tremorgenic mycotoxin with acute neurotoxic effects (PubMed:19801473, PubMed:25087641). Within the pathway, atmP is able to catalyze multiple oxidation steps both at a single carbon atom and at different carbon atoms involving removal of the C-30 methyl group followed by C-10 oxidation to convert paspaline into 13-desoxypaxilline (PubMed:19801473). The geranylgeranyl diphosphate (GGPP) synthase atmG catalyzes the first step in aflatrem biosynthesis via conversion of farnesyl pyrophosphate and isopentyl pyrophosphate into geranylgeranyl pyrophosphate (GGPP). Condensation of indole-3-glycerol phosphate with GGPP by the prenyl transferase atmC then forms 3-geranylgeranylindole (3-GGI). The FAD-dependent monooxygenase atmM performs epoxidation of 3-GGI to yield 13,14-epoxy-3-GGI. The terpene cyclase atmB then produces emindole SB via cyclization of 13,14-epoxy-3-GGI which is further epoxidated by atmM to yield 30,40-epoxyemindole SB. The terpene cyclase atmA then catalyzes tetrahydropyran (THP) ring formation to form paspaline. Paspaline is subsequently converted to 13-desoxypaxilline by the cytochrome P450 monooxygenase atmP, via beta-PC-M6 in a series of alpha-face oxidations. AtmQ, a cytochrome P450 monooxygenase, then catalyzes the oxidation of 13-desoxypaxilline, first at C-7 to produce paspalicine and then at C-13 to form paspalinine. Finally, atmD monoprenylates paspalinine at position C20 to form aflatrem or at position C21 to form beta-aflatrem (Probable).
  Evidence for the pathway: experimental (PMID:19801473, PMID:25087641)
Member: Terpene cyclase atmA, gene atmA, UniProt A9JPE4, EC 5.4.99.-
  Location: Membrane; Multi-pass membrane protein
  Function: Terpene cyclase; part of the ATM2 gene cluster that mediates the biosynthesis of aflatrem, a tremorgenic mycotoxin with acute neurotoxic effects (PubMed:19801473). Within the pathway, atmA catalyzes tetrahydropyran (THP) ring formation and converts the 30,40-epoxyemindole SB intermediate into paspaline (By similarity). The geranylgeranyl diphosphate (GGPP) synthase atmG catalyzes the first step in aflatrem biosynthesis via conversion of farnesyl pyrophosphate and isopentyl pyrophosphate into geranylgeranyl pyrophosphate (GGPP). Condensation of indole-3-glycerol phosphate with GGPP by the prenyl transferase atmC then forms 3-geranylgeranylindole (3-GGI). The FAD-dependent monooxygenase atmM performs epoxidation of 3-GGI to yield 13,14-epoxy-3-GGI. The terpene cyclase atmB then produces emindole SB via cyclization of 13,14-epoxy-3-GGI which is further epoxidated by atmM to yield 30,40-epoxyemindole SB. The terpene cyclase atmA then catalyzes tetrahydropyran (THP) ring formation to form paspaline. Paspaline is subsequently converted to 13-desoxypaxilline by the cytochrome P450 monooxygenase atmP, via beta-PC-M6 in a series of alpha-face oxidations. AtmQ, a cytochrome P450 monooxygenase, then catalyzes the oxidation of 13-desoxypaxilline, first at C-7 to produce paspalicine and then at C-13 to form paspalinine. Finally, atmD monoprenylates paspalinine at position C20 to form aflatrem or at position C21 to form beta-aflatrem (Probable).
  Evidence for the pathway: experimental (PMID:19801473)
Member: Terpene cyclase atmB, gene atmB, UniProt A9JPE3, EC 4.2.3.-
  Location: Membrane; Multi-pass membrane protein
  Function: Terpene cyclase; part of the ATM2 gene cluster that mediates the biosynthesis of aflatrem, a tremorgenic mycotoxin with acute neurotoxic effects (PubMed:19801473, PubMed:25087641). Within the pathway, atmB catalyzes the cyclization of 13,14-epoxy-3-GGI to produce the emindole SB intermediate (By similarity). The geranylgeranyl diphosphate (GGPP) synthase atmG catalyzes the first step in aflatrem biosynthesis via conversion of farnesyl pyrophosphate and isopentyl pyrophosphate into geranylgeranyl pyrophosphate (GGPP). Condensation of indole-3-glycerol phosphate with GGPP by the prenyl transferase atmC then forms 3-geranylgeranylindole (3-GGI). The FAD-dependent monooxygenase atmM performs epoxidation of 3-GGI to yield 13,14-epoxy-3-GGI. The terpene cyclase atmB then produces emindole SB via cyclization of 13,14-epoxy-3-GGI which is further epoxidated by atmM to yield 30,40-epoxyemindole SB. The terpene cyclase atmA then catalyzes tetrahydropyran (THP) ring formation to form paspaline. Paspaline is subsequently converted to 13-desoxypaxilline by the cytochrome P450 monooxygenase atmP, via beta-PC-M6 in a series of alpha-face oxidations. AtmQ, a cytochrome P450 monooxygenase, then catalyzes the oxidation of 13-desoxypaxilline, first at C-7 to produce paspalicine and then at C-13 to form paspalinine. Finally, atmD monoprenylates paspalinine at position C20 to form aflatrem or at position C21 to form beta-aflatrem (Probable).
  Evidence for the pathway: experimental (PMID:19801473, PMID:25087641)
Member: Prenyl transferase atmC, gene atmC, UniProt Q672V5, EC 2.5.1.-
  Function: Prenyl transferase; part of the ATM1 gene cluster that mediates the biosynthesis of aflatrem, a tremorgenic mycotoxin with acute neurotoxic effects (PubMed:19801473, PubMed:25087641). Within the pathway, atmC is responsible of the condensation of indole-3-glycerol phosphate with geranylgeranyl diphosphate (GGPP) to produce 3-geranylgeranylindole (3-GGI) (By similarity). The geranylgeranyl diphosphate (GGPP) synthase atmG catalyzes the first step in aflatrem biosynthesis via conversion of farnesyl pyrophosphate and isopentyl pyrophosphate into geranylgeranyl pyrophosphate (GGPP). Condensation of indole-3-glycerol phosphate with GGPP by the prenyl transferase atmC then forms 3-geranylgeranylindole (3-GGI). The FAD-dependent monooxygenase atmM performs epoxidation of 3-GGI to yield 13,14-epoxy-3-GGI. The terpene cyclase atmB then produces emindole SB via cyclization of 13,14-epoxy-3-GGI which is further epoxidated by atmM to yield 30,40-epoxyemindole SB. The terpene cyclase atmA then catalyzes tetrahydropyran (THP) ring formation to form paspaline. Paspaline is subsequently converted to 13-desoxypaxilline by the cytochrome P450 monooxygenase atmP, via beta-PC-M6 in a series of alpha-face oxidations. AtmQ, a cytochrome P450 monooxygenase, then catalyzes the oxidation of 13-desoxypaxilline, first at C-7 to produce paspalicine and then at C-13 to form paspalinine. Finally, atmD monoprenylates paspalinine at position C20 to form aflatrem or at position C21 to form beta-aflatrem (Probable).
  Evidence for the pathway: experimental (PMID:19801473, PMID:25087641)
Member: Indole diterpene prenyltransferase atmD, gene atmD, UniProt A9JPE1, EC 2.5.1.-
  Function: Indole diterpene prenyltransferase; part of the ATM2 gene cluster that mediates the biosynthesis of aflatrem, a tremorgenic mycotoxin with acute neurotoxic effects (PubMed:19801473, PubMed:25087641). Within the pathway, atmD is responsible of the monoprenylation of paspalinine at position C20 to form aflatrem or at position C21 to form beta-aflatrem (PubMed:24038699, PubMed:25087641). AtmD is also able to monoprenylate farnesyl indole at position C5, paxilline at either the c20 or C21 position, and paspaline at either the C21 or C22 position (PubMed:24038699). The geranylgeranyl diphosphate (GGPP) synthase atmG catalyzes the first step in aflatrem biosynthesis via conversion of farnesyl pyrophosphate and isopentyl pyrophosphate into geranylgeranyl pyrophosphate (GGPP). Condensation of indole-3-glycerol phosphate with GGPP by the prenyl transferase atmC then forms 3-geranylgeranylindole (3-GGI). The FAD-dependent monooxygenase atmM performs epoxidation of 3-GGI to yield 13,14-epoxy-3-GGI. The terpene cyclase atmB then produces emindole SB via cyclization of 13,14-epoxy-3-GGI which is further epoxidated by atmM to yield 30,40-epoxyemindole SB. The terpene cyclase atmA then catalyzes tetrahydropyran (THP) ring formation to form paspaline. Paspaline is subsequently converted to 13-desoxypaxilline by the cytochrome P450 monooxygenase atmP, via beta-PC-M6 in a series of alpha-face oxidations. AtmQ, a cytochrome P450 monooxygenase, then catalyzes the oxidation of 13-desoxypaxilline, first at C-7 to produce paspalicine and then at C-13 to form paspalinine. Finally, atmD monoprenylates paspalinine at position C20 to form aflatrem or at position C21 to form beta-aflatrem (Probable).
  Evidence for the pathway: experimental (PMID:19801473, PMID:24038699, PMID:25087641)
Member: Geranylgeranyl pyrophosphate synthase atmG, gene atmG, UniProt Q672V6, EC 2.5.1.-, 2.5.1.1, 2.5.1.29, 2.5.1.10
  isopentenyl diphosphate + dimethylallyl diphosphate = (2E)-geranyl diphosphate + diphosphate [RHEA:22408]
  isopentenyl diphosphate + (2E)-geranyl diphosphate = (2E,6E)-farnesyl diphosphate + diphosphate [RHEA:19361]
  isopentenyl diphosphate + (2E,6E)-farnesyl diphosphate = (2E,6E,10E)-geranylgeranyl diphosphate + diphosphate [RHEA:17653]
  Cofactors: Mg(2+)
  Function: Geranylgeranyl pyrophosphate synthase; part of the ATM1 gene cluster that mediates the biosynthesis of aflatrem, a tremorgenic mycotoxin with acute neurotoxic effects (PubMed:19801473, PubMed:25087641). Within the pathway, the geranylgeranyl diphosphate (GGPP) synthase atmG catalyzes the first step in janthitremane biosynthesis via conversion of farnesyl pyrophosphate and isopentyl pyrophosphate into geranylgeranyl pyrophosphate (GGPP) (By similarity). Condensation of indole-3-glycerol phosphate with GGPP by the prenyl transferase atmC then forms 3-geranylgeranylindole (3-GGI). The FAD-dependent monooxygenase atmM performs epoxidation of 3-GGI to yield 13,14-epoxy-3-GGI. The terpene cyclase atmB then produces emindole SB via cyclization of 13,14-epoxy-3-GGI which is further epoxidated by atmM to yield 30,40-epoxyemindole SB. The terpene cyclase atmA then catalyzes tetrahydropyran (THP) ring formation to form paspaline. Paspaline is subsequently converted to 13-desoxypaxilline by the cytochrome P450 monooxygenase atmP, via beta-PC-M6 in a series of alpha-face oxidations. AtmQ, a cytochrome P450 monooxygenase, then catalyzes the oxidation of 13-desoxypaxilline, first at C-7 to produce paspalicine and then at C-13 to form paspalinine. Finally, atmD monoprenylates paspalinine at position C20 to form aflatrem or at position C21 to form beta-aflatrem (Probable).
  Evidence for the pathway: experimental (PMID:19801473, PMID:25087641)
Member: FAD-dependent monooxygenase atmM, gene atmM, UniProt Q672V4, EC 1.-.-.-
  Cofactors: FAD
  Location: Membrane; Multi-pass membrane protein
  Function: FAD-dependent monooxygenase; part of the ATM1 gene cluster that mediates the biosynthesis of aflatrem, a tremorgenic mycotoxin with acute neurotoxic effects (PubMed:15528556, PubMed:19801473, PubMed:25087641). Within the pathway, atmM catalyzes two epodixation steps, the first one converting 3-geranylgeranylindole (3-GGI) into 13,14-epoxy-3-GGI and the second one converting emindole SB into 30,40-epoxyemindole SB (By similarity). The geranylgeranyl diphosphate (GGPP) synthase atmG catalyzes the first step in aflatrem biosynthesis via conversion of farnesyl pyrophosphate and isopentyl pyrophosphate into geranylgeranyl pyrophosphate (GGPP). Condensation of indole-3-glycerol phosphate with GGPP by the prenyl transferase atmC then forms 3-geranylgeranylindole (3-GGI). The FAD-dependent monooxygenase atmM performs epoxidation of 3-GGI to yield 13,14-epoxy-3-GGI. The terpene cyclase atmB then produces emindole SB via cyclization of 13,14-epoxy-3-GGI which is further epoxidated by atmM to yield 30,40-epoxyemindole SB. The terpene cyclase atmA then catalyzes tetrahydropyran (THP) ring formation to form paspaline. Paspaline is subsequently converted to 13-desoxypaxilline by the cytochrome P450 monooxygenase atmP, via beta-PC-M6 in a series of alpha-face oxidations. AtmQ, a cytochrome P450 monooxygenase, then catalyzes the oxidation of 13-desoxypaxilline, first at C-7 to produce paspalicine and then at C-13 to form paspalinine. Finally, atmD monoprenylates paspalinine at position C20 to form aflatrem or at position C21 to form beta-aflatrem (Probable).
  Evidence for the pathway: experimental (PMID:19801473)
Member: Cytochrome P450 monooxygenase atmQ, gene atmQ, UniProt A9JPE2, EC 1.-.-.-
  Cofactors: heme
  Location: Membrane; Multi-pass membrane protein
  Function: Cytochrome P450 monooxygenase; part of the ATM2 gene cluster that mediates the biosynthesis of aflatrem, a tremorgenic mycotoxin with acute neurotoxic effects (PubMed:19801473, PubMed:25087641). Within the pathway, atmQ catalyzes the oxidation steps that convert 13-desoxypaxilline, first at C-7 to produce paspalicine and then at C-13 to form paspalinine (PubMed:19801473). The geranylgeranyl diphosphate (GGPP) synthase atmG catalyzes the first step in aflatrem biosynthesis via conversion of farnesyl pyrophosphate and isopentyl pyrophosphate into geranylgeranyl pyrophosphate (GGPP). Condensation of indole-3-glycerol phosphate with GGPP by the prenyl transferase atmC then forms 3-geranylgeranylindole (3-GGI). The FAD-dependent monooxygenase atmM performs epoxidation of 3-GGI to yield 13,14-epoxy-3-GGI. The terpene cyclase atmB then produces emindole SB via cyclization of 13,14-epoxy-3-GGI which is further epoxidated by atmM to yield 30,40-epoxyemindole SB. The terpene cyclase atmA then catalyzes tetrahydropyran (THP) ring formation to form paspaline. Paspaline is subsequently converted to 13-desoxypaxilline by the cytochrome P450 monooxygenase atmP, via beta-PC-M6 in a series of alpha-face oxidations. AtmQ, a cytochrome P450 monooxygenase, then catalyzes the oxidation of 13-desoxypaxilline, first at C-7 to produce paspalicine and then at C-13 to form paspalinine. Finally, atmD monoprenylates paspalinine at position C20 to form aflatrem or at position C21 to form beta-aflatrem (Probable).
  Evidence for the pathway: experimental (PMID:19801473, PMID:25087641)

Pathway: Mycotoxin biosynthesis in Aspergillus flavus.
